Data on one enzyme class from the literature (BRENDA)
Reaction: ATP + alpha-D-Man-(1->2)-alpha-D-Man-(1->2)-alpha-D-Man-(1->3)-alpha-D-Man-(1->3)-[alpha-D-Man-(1->2)-alpha-D-Man-(1->2)-alpha-D-Man-(1->3)-alpha-D-Man-(1->3)]n-alpha-D-Man-(1->3)-alpha-D-Man-(1->3)-alpha-D-GlcNAc-diphospho-ditrans,octacis-undecaprenol = ADP + 3-O-phospho-alpha-D-Man-(1->2)-alpha-D-Man-(1->2)-alpha-D-Man-(1->3)-alpha-D-Man-(1->3)-[alpha-D-Man-(1->2)-alpha-D-Man-(1->2)-alpha-D-Man-(1->3)-alpha-D-Man-(1->3)]n-alpha-D-Man-(1->3)-alpha-D-Man-(1->3)-alpha-D-GlcNAc-diphospho-ditrans,octacis-undecaprenol

Natural substrates and products:
- ATP + alpha-D-Man-(1->2)-alpha-D-Man-(1->2)-[alpha-D-Man-(1->3)-alpha-D-Man-(1->3)-alpha-D-Man-(1->2)-alpha-D-Man-(1->2)]n-alpha-D-Man-(1->3)-alpha-D-Man-(1->3)-alpha-D-Man-(1->3)-alpha-D-GlcNAc-diphospho-ditrans,octacis-undecaprenol -> ADP + 3-O-phospho-alpha-D-Man-(1->2)-alpha-D-Man-(1->2)-[alpha-D-Man-(1->3)-alpha-D-Man-(1->3)-alpha-D-Man-(1->2)-alpha-D-Man-(1->2)]n-alpha-D-Man-(1->3)-alpha-D-Man-(1->3)-alpha-D-Man-(1->3)-alpha-D-GlcNAc-diphospho-ditrans,octacis-undecaprenol; Escherichia coli, Escherichia coli O9a [Mann 2019]
- ATP + alpha-D-Man-(1->2)-alpha-D-Man-(1->2)-alpha-D-Man-(1->3)-alpha-D-Man-(1->3)-[alpha-D-Man-(1->2)-alpha-D-Man-(1->2)-alpha-D-Man-(1->3)-alpha-D-Man-(1->3)]n-alpha-D-Man-(1->3)-alpha-D-Man-(1->3)-alpha-D-GlcNAc-diphospho-ditrans,octacis-undecaprenol -> ADP + 3-O-phospho-alpha-D-Man-(1->2)-alpha-D-Man-(1->2)-alpha-D-Man-(1->3)-alpha-D-Man-(1->3)-[alpha-D-Man-(1->2)-alpha-D-Man-(1->2)-alpha-D-Man-(1->3)-alpha-D-Man-(1->3)]n-alpha-D-Man-(1->3)-alpha-D-Man-(1->3)-alpha-D-GlcNAc-diphospho-ditrans,octacis-undecaprenol (the chain length of bacterial lipopolysaccharide O antigens is determined in the ATP-binding cassette (ABC) transporter-dependent pathway. Escherichia coli O8 polymannan is synthesized in the cytoplasm, and an ABC transporter exports the nascent polymer across the inner membrane prior to completion of the lipopolysaccharide molecule. The polymannan O antigens has nonreducing terminal methyl groups. The 3-O-methyl group in serotype O8 is transferred from S-adenosylmethionine by the WbdDO8 enzyme, and this modification terminates polymerization. Methyl groups are added to the O9a polymannan in a reaction dependent on preceding phosphorylation. The bifunctional WbdDO9a catalyzes both reactions); Escherichia coli, Escherichia coli O9a [Clarke 2004]
- ATP + alpha-D-Man-(1->2)-alpha-D-Man-(1->2)-alpha-D-Man-(1->3)-alpha-D-Man-(1->3)-[alpha-D-Man-(1->2)-alpha-D-Man-(1->2)-alpha-D-Man-(1->3)-alpha-D-Man-(1->3)]n-alpha-D-Man-(1->3)-alpha-D-Man-(1->3)-alpha-D-GlcNAc-diphospho-ditrans,octacis-undecaprenol -> ADP + 3-O-phospho-alpha-D-Man-(1->2)-alpha-D-Man-(1->2)-alpha-D-Man-(1->3)-alpha-D-Man-(1->3)-[alpha-D-Man-(1->2)-alpha-D-Man-(1->2)-alpha-D-Man-(1->3)-alpha-D-Man-(1->3)]n-alpha-D-Man-(1->3)-alpha-D-Man-(1->3)-alpha-D-GlcNAc-diphospho-ditrans,octacis-undecaprenol (the phosphorylation of the O9a O-polysaccharide is a prerequisite for methylation. Terminal phosphorylation of the O9a repeating unit prevents polymer elongation by the mannosyltransferases and thus phosphorylation alone is sufficient for chain-length control of the O9a O-polysaccharide); Escherichia coli, Escherichia coli O9a [Clarke 2011]

Substrates and products:
- enzyme WbdD is bifunctional and shows both kinase and methyltransferase activities; Escherichia coli, Escherichia coli O9a [Mann 2019]
- ATP + 2-alpha-D-mannosyl-D-mannose -> ADP + 3-O-phospho-2-alpha-D-mannosyl-D-mannose; Escherichia coli, Escherichia coli O9a [Hagelueken 2012b]
- ATP + 8-azidooctyl alpha-D-Man-(1->2)-alpha-D-Man-(1->3)-alpha-D-Man-(1->3)-alpha-D-Man -> ADP + 8-azidooctyl 3-O-phospho-alpha-D-mannopyranosyl-(1->2)-alpha-D-mannopyranosyl-(1->3)-alpha-D-mannopyranosyl-(1->3)-alpha-D-mannopyranoside (the substrate is an an 8-azidooctyl glycoside derivatives of the Escherichia coli serotype O9a O-chain repeating unit. WbdD shows dual kinase and methyltransferase activity); Escherichia coli, Escherichia coli O9a [Clarke 2011]
- ATP + alpha-D-Man-(1->2)-alpha-D-Man-(1->2)-alpha-D-Man-(1->3)-alpha-D-Man-(1->3)-[alpha-D-Man-(1->2)-alpha-D-Man-(1->2)-alpha-D-Man-(1->3)-alpha-D-Man-(1->3)]n-alpha-D-Man-(1->3)-alpha-D-Man-(1->3)-alpha-D-GlcNAc-diphospho-ditrans,octacis-undecaprenol -> ADP + 3-O-phospho-alpha-D-Man-(1->2)-alpha-D-Man-(1->2)-alpha-D-Man-(1->3)-alpha-D-Man-(1->3)-[alpha-D-Man-(1->2)-alpha-D-Man-(1->2)-alpha-D-Man-(1->3)-alpha-D-Man-(1->3)]n-alpha-D-Man-(1->3)-alpha-D-Man-(1->3)-alpha-D-GlcNAc-diphospho-ditrans,octacis-undecaprenol (overexpression of WbdD decreases O-polysaccharide chain length. O-Polysaccharide chain length is not reduced by overexpressing the heterologous plasmid encoded WbdD proteins. The WbdD proteins are therefore specific for a given serotype); Escherichia coli, Escherichia coli O9a [Clarke 2004]
- ATP + alpha-D-Man-(1->2)-alpha-D-Man-(1->2)-alpha-D-Man-(1->3)-alpha-D-Man-(1->3)-[alpha-D-Man-(1->2)-alpha-D-Man-(1->2)-alpha-D-Man-(1->3)-alpha-D-Man-(1->3)]n-alpha-D-Man-(1->3)-alpha-D-Man-(1->3)-alpha-D-GlcNAc-diphospho-ditrans,octacis-undecaprenol -> ADP + 3-O-phospho-alpha-D-Man-(1->2)-alpha-D-Man-(1->2)-alpha-D-Man-(1->3)-alpha-D-Man-(1->3)-[alpha-D-Man-(1->2)-alpha-D-Man-(1->2)-alpha-D-Man-(1->3)-alpha-D-Man-(1->3)]n-alpha-D-Man-(1->3)-alpha-D-Man-(1->3)-alpha-D-GlcNAc-diphospho-ditrans,octacis-undecaprenol (the phosphorylation of the O9a O-polysaccharide is a prerequisite for methylation); Escherichia coli, Escherichia coli O9a [Clarke 2011]
- ATP + D-mannose -> ADP + 3-O-phospho-D-mannose; Escherichia coli, Escherichia coli O9a [Hagelueken 2012b]

Cofactors:
- ATP; Escherichia coli [Mann 2019]

Metals and ions:
- Mg2+ (required); Escherichia coli [Mann 2019]

Function:
- structural requirements for glycan recognition by the CBM, overview; Escherichia coli [Mann 2019]
- malfunction (construction of a chromosomal wbdDO9a::aacC1 mutation by allelic exchange. Membranes of the mutant are still able to synthesize O9a polymannan in vitro, although the chain length is increased relative to that made by the parent); Escherichia coli [Clarke 2004]
- malfunction (membrane preparations from a wbdD mutant have severely diminished mannosyltransferase activity in vitro, and no significant amounts of the WbdA protein are targeted to the membrane fraction. Expression of a polypeptide comprising the WbdD C-terminal region is sufficient to restore both proper localization of WbdA and mannosyltransferase activity); Escherichia coli [Clarke 2009]
- physiological function (WbdD controls polymerization reaction in biosynthesis of the O-polysaccharide by coordinating the correct membrane association required for activity of one of the critical mannosyltransferases, WbdA. Identification of regions in the C terminus of WbdD that contribute to the interaction); Escherichia coli [Clarke 2009]
- physiological function (chain-terminator enzyme WbdD caps the nonreducing end of the glycan with a methylphosphate moiety and thereby establishes chain-length distribution. A carbohydrate-binding module (CBM) in the ABC transporter recognizes terminated glycans, ensuring that only mature O-antigen polysaccharide (O-PS) is exported and incorporated into LPS. Enzyme WbdD is bifunctional and shows both kinase and methyltransferase activities. WbdD mutants reveal that although the kinase activity is solely responsible for chain-length regulation, both activities are essential for CBM recognition and export. Direct interaction between the CBM and the terminal methyl group. CBM can bind the O-PS only with the native repeat unit, revealing that methylphosphate is essential but not sufficient for substrate recognition and export. Essential to this chain-length regulation strategy is a quality control mechanism on the ABC transporter protein complex, which ensures that only terminated (and chain-regulated) O-PS is exported for assembly on the cell surface. O-PS ABC transporters are composed of homodimers of the transmembrane domain protein (Wzm) and the nucleotide-binding domain protein (Wzt). Wzt possesses a C-terminal CBM, which is specific for its cognate O-PS. Binding of O-PS by the CBM is a prerequisite for transport, and removal or mutation of the CBM abrogates export. WbdD kinase activity is solely responsible for arresting O9a O-PS polymerization. Catalytic mechanism, overview); Escherichia coli [Mann 2019]
- physiological function (the WbdD proteins control the chain length of the Escherichia coli O9a polymannan by modifying the nonreducing end of nascent undecaprenol diphosphate-linked polymer. Overexpression of WbdD decreases O-polysaccharide chain length. WbdD activity coordinates polymannan chain termination with export across the inner membrane); Escherichia coli [Clarke 2004]
- physiological function (the glycan of the polymannose O-polysaccharide of Escherichia coli O9a is assembled on a 55-carbon lipid acceptor (undecaprenol phosphate) in the inner (cytoplasmic) membrane. Chain extension is mediated by three mannosyltransferases, designated WbdCBA, and occurs by the addition of mannose residues to the non-reducing terminus of the glycan. The chain length of the O9a O-polysaccharide is controlled by the activity of the WbdD protein by addition of methylphosphate to the non-reducing terminus); Escherichia coli [Clarke 2011]

Localisation:
- membrane (the WbdD protein is tethered to the membrane via a C-terminal region containing amphipathic helices located between residues 601 and 669); Escherichia coli [Clarke 2009]

Variants:
- uncoupling of WbdD kinase and methyltransferase activities, revealing that although the kinase activity is solely responsible for chain-length regulation, both activities are essential for CBM recognition and export; Escherichia coli [Mann 2019]
- D350A (88.8% of wild-type activity with substrate 2-alpha-D-mannosyl-D-mannose, 95.2% with substrate D-mannose); Escherichia coli [Hagelueken 2012b]
- D351A (0.9% of wild-type activity with substrate 2-alpha-D-mannosyl-D-mannose, 1.1% with substrate D-mannose); Escherichia coli [Hagelueken 2012b]
- D351E (4.5% of wild-type activity with substrate 2-alpha-D-mannosyl-D-mannose, 1.5% with substrate D-mannose); Escherichia coli [Hagelueken 2012b]
- DELTA398-418 (6.7% of wild-type activity with substrate 2-alpha-D-mannosyl-D-mannose, 4.7% with substrate D-mannose); Escherichia coli [Hagelueken 2012b]
- E274A (45.4% of wild-type activity with substrate 2-alpha-D-mannosyl-D-mannose, 66.6% with substrate D-mannose); Escherichia coli [Hagelueken 2012b]
- H132A (complete loss of activity); Escherichia coli [Hagelueken 2012b]
- H133A (complete loss of activity); Escherichia coli [Hagelueken 2012b]
- N34D/Q35E/H197E (complete loss of activity); Escherichia coli [Hagelueken 2012b]
- R203A (complete loss of activity); Escherichia coli [Hagelueken 2012b]
- R270A (72.8% of wild-type activity with substrate 2-alpha-D-mannosyl-D-mannose, 85.7% with substrate D-mannose); Escherichia coli [Hagelueken 2012b]
- W355F (72.4% of wild-type activity with substrate 2-alpha-D-mannosyl-D-mannose, 1.9% with substrate D-mannose); Escherichia coli [Hagelueken 2012b]
- W355H (48.7% of wild-type activity with substrate 2-alpha-D-mannosyl-D-mannose, 50.7% with substrate D-mannose); Escherichia coli [Hagelueken 2012b]
- Y16F (complete loss of activity); Escherichia coli [Hagelueken 2012b]
- Y230F (0.1% of wild-type activity with substrate 2-alpha-D-mannosyl-D-mannose, 2.5% with substrate D-mannose); Escherichia coli [Hagelueken 2012b]

Subunits:
- x * 65500, soluble His6-tagged truncated derivative comprising amino acids 1 to 600 of WbdD; Escherichia coli [Clarke 2011]
- x * 81731, calculated from sequence; Escherichia coli [Clarke 2004]

Molecular weight:
- 65500 Da (x * 65500, soluble His6-tagged truncated derivative comprising amino acids 1 to 600 of WbdD); Escherichia coli [Clarke 2011]
- 81731 Da (x * 81731, calculated from sequence); Escherichia coli [Clarke 2004]

Temperature optimum:
- 30 °C (assay at); Escherichia coli [Clarke 2011]

Crystal structure:
- 2.2 A resolution structure reveals a bacterial methyltransferase domain joined to a eukaryotic kinase domain. The kinase domain is again fused to an extended C-terminal coiled-coil domain reminiscent of eukaryotic Myotonic Dystrophy Protein Kinase family kinases. Structures of co-complexes with two known eukaryotic protein kinase inhibitors which are potent inhibitors in vitro, but do not show any in vivo activity; Escherichia coli [Hagelueken 2012b]
- crystallization and modeling by molecular-replacement to obtain high-resolution diffraction, and development of methods to control the hydration status; Escherichia coli [Hagelueken 2012a]

Cloning:
- gene wbdD, genetic organization; Escherichia coli [Mann 2019]
- overexpression of WbdD decreases O-polysaccharide chain length. O-polysaccharide chain length is not reduced by overexpressing the heterologous plasmid encoded WbdD proteins. The WbdD proteins are therefore specific for a given serotype; Escherichia coli [Clarke 2004]

Purification:
- soluble His6-tagged truncated derivative comprising amino acids 1 to 600 of WbdD; Escherichia coli [Clarke 2011]

Application:
- analysis (strategy for improving poor 3.5 A resolution initial phases by density modification and cross-crystal averaging with an additional data set to build a crude model); Escherichia coli [Hagelueken 2012a]

Enzyme: EC 2.7.1.181: polymannosyl GlcNAc-diphospho-ditrans,octacis-undecaprenol kinase.
Class: Transferases > Transferring phosphorus-containing groups > Phosphotransferases with an alcohol group as acceptor
Synonyms: WbdD, WbdDO9a
MetaCyc pathways: Escherichia coli serotype O:9 O antigen biosynthesis; Escherichia coli serotype O:9a O antigen biosynthesis
Protein:
- Escherichia coli, Escherichia coli O9a [Clarke 2004, Clarke 2009, Clarke 2011]
- wbdD (J7I4B7); Escherichia coli, Escherichia coli O9a [Hagelueken 2012a, Hagelueken 2012b]
- wbdD (J7I4B7) (serotype O9a); Escherichia coli [Mann 2019]
Names used:
- WbdD; Escherichia coli [Clarke 2009, Hagelueken 2012a, Mann 2019]
- WbdD (ambiguous); Escherichia coli [Clarke 2011]
- WbdD kinase; Escherichia coli [Mann 2019]
- WbdDO9a; Escherichia coli [Clarke 2004]

References:
[Clarke 2004] Clarke, B.R.; Cuthbertson, L.; Whitfield, C. Nonreducing terminal modifications determine the chain length of polymannose O antigens of Escherichia coli and couple chain termination to polymer export via an ATP-binding cassette transporter (2004), J. Biol. Chem., 279, 35709-35718.
[Clarke 2009] Clarke, B.R.; Greenfield, L.K.; Bouwman, C.; Whitfield, C. Coordination of polymerization, chain termination, and export in assembly of the Escherichia coli lipopolysaccharide O9a antigen in an ATP-binding cassette transporter-dependent pathway (2009), J. Biol. Chem., 284, 30662-30672.
[Clarke 2011] Clarke, B.R.; Richards, M.R.; Greenfield, L.K.; Hou, D.; Lowary, T.L.; Whitfield, C. In vitro reconstruction of the chain termination reaction in biosynthesis of the Escherichia coli O9a O-polysaccharide; the chain-length regulator, WbdD, catalyzes the addition of methyl phosphate to the non-reducing terminus of the growing glycan (2011), J. Biol. Chem., 286, 41391-41401.
[Hagelueken 2012a] Hagelueken, G.; Huang, H.; Harlos, K.; Clarke, B.R.; Whitfield, C.; Naismith, J.H. Crystallization, dehydration and experimental phasing of WbdD, a bifunctional kinase and methyltransferase from Escherichia coli O9a (2012), Acta Crystallogr. Sect. D, 68, 1371-1379.
[Hagelueken 2012b] Hagelueken, G.; Huang, H.; Clarke, B.R.; Lebl, T.; Whitfield, C.; Naismith, J.H. Structure of WbdD: a bifunctional kinase and methyltransferase that regulates the chain length of the O antigen in Escherichia coli O9a (2012), Mol. Microbiol., 86, 730-742.
[Mann 2019] Mann, E.; Kelly, S.; Al-Abdul-Wahid, M.; Clarke, B.; Ovchinnikova, O.; Liu, B.; Whitfield, C. Substrate recognition by a carbohydrate-binding module in the prototypical ABC transporter for lipopolysaccharide O-antigen from Escherichia coli O9a (2019), J. Biol. Chem., 294, 14978-14990 .